EC 1.5.3.23: glyphosate oxidoreductase

Class: Oxidoreductases (EC 1.-.-.-) > Acting on the CH-NH group of donors (EC 1.5.-.-) > With oxygen as acceptor (EC 1.5.3.-)
Reaction catalysed:
- 2 glyphosate + O2 = 2 aminomethylphosphonate + 2 glyoxylate + 2 H(+)
Rhea reactions: 2 glyphosate + O2 = 2 aminomethylphosphonate + 2 glyoxylate + 2 H(+) (RHEA:50744)
Comments:
- Characterized from the bacterium Ochrobactrum sp. G-1.
- The catalytic cycle starts with a reduction of the FAD cofactor by one molecule of glyphosate, yielding reduced FAD and a Schiff base of aminomethylphosphonate with glyoxylate that is hydrolyzed to the single components.
- The reduced FAD is reoxidized by oxygen, generating water and an oxygenated flavin intermediate, which catalyzes the oxygenation of a second molecule of glyphosate, forming the second pair of aminomethylphosphonate and glyoxylate.
